MNXR179393: R309-RXN

Reaction: acrylonitrile = acrylate + NH4(+)
Not balanced or not checked.
Compounds:
- acrylonitrile (MNXM4430; chebi:28217), C3H3N, charge 0, SMILES C=CC#N
- acrylate (MNXM728199; chebi:37080), C3H3O2, charge -1, SMILES C=CC(=O)[O-]
- NH4(+) (MNXM729302; chebi:28938), H4N, charge 1, SMILES [H][N+]([H])([H])[H]

The same reaction in each source database:
- ModelSEED rxn30758 (R309-RXN; reac_605): Vinyl cyanide = NH3 + Acrylate
